A lipid-related gene of Macaca mulatta (LIPID MAPS Proteome Database).

This is INPP5F, inositol polyphosphate-5-phosphatase F (Macaca mulatta).